PLEKHG4 (Homo sapiens): relations recorded in Comparative Toxicogenomics Database
Pathway Commons computed the links between genes from records about chemicals. Many just mean that two genes share a chemical or a treatment in the cited papers.

PLEKHG4 has its expression controlled by INS [PMID 28628672]; NOG [PMID 27188386]; PPARA [PMID 19710929].
PLEKHG4 is affected by 2-palmitoylglycerol [PMID 37199045]; 3-isobutyl-1-methyl-7H-xanthine [PMID 28628672]; 5-aza-2'-deoxycytidine [PMID 23300844]; N(alpha)-methyl-L-tryptophan [PMID 31054353]; O-methyleugenol [PMID 32234424]; acrolein [PMID 32699268]; aflatoxin B1 [PMID 22100608, 32234424]; all-trans-retinoic acid [PMID 33167477]; alpha-pinene [PMID 32699268]; amiodarone [PMID 19774075]; aristolochic acid A [PMID 33212167]; atrazine [PMID 22378314, 36841081]; benzo[a]pyrene [PMID 27901495, 32234424]; bis(2-ethylhexyl) phthalate [PMID 31163220]; bisphenol A [PMID 28628672]; cisplatin [PMID 23300844, 27392435, 27594783]; coumarin [PMID 35688186]; dexamethasone [PMID 28628672]; dorsomorphin [PMID 27188386]; entinostat [PMID 27188386]; gallic acid [PMID 34408198]; indometacin [PMID 28628672]; niclosamide [PMID 36318118]; ozone [PMID 32699268]; phenylmercury acetate [PMID 27188386].
PLEKHG4 is affected by pirinixic acid [PMID 19710929]; potassium chromate [PMID 22714537]; quercetin [PMID 21632981]; rotenone [PMID 32178731]; silicon dioxide [PMID 25895662]; temozolomide [PMID 31758290]; thimerosal [PMID 27188386]; tunicamycin [PMID 29453283]; urethane [PMID 28818685]; valproic acid [PMID 25979313, 29154799]; volatile organic compound [PMID 32699268].